Organism: Bos taurus
Type: enzyme
General function: Energy production and conversion
Specific function: Core subunit of the mitochondrial membrane respiratory chain NADH dehydrogenase (Complex I) that is believed to belong to the minimal assembly required for catalysis. Complex I functions in the transfer of electrons from NADH to the respiratory chain. The immediate electron acceptor for the enzyme is believed to be ubiquinone.

Associated metabolites
NAD; Ubiquinol; QH2; NADH; Ubiquinone; Ubiquinol-6

Protein: NADH-ubiquinone oxidoreductase chain 5 (gene ND5, UniProt B1P0M2, BMDBP00313)